Ortholog: glyceraldehyde dehydrogenase small subunit
KEGG ortholog K18022
Symbol: cutC
EC: 1.2.99.8

Reactions catalysed
- D-Glyceraldehyde + H2O + Acceptor <=> D-Glycerate + Reduced acceptor (R10324)

Pathways
- Pentose phosphate pathway (map00030)
- Metabolic pathways (map01100)
- Microbial metabolism in diverse environments (map01120)
- Carbon metabolism (map01200)

Modules
- Non-phosphorylative Entner-Doudoroff pathway, gluconate/galactonate => glycerate (M00309)

Functional classification
- Enzymes > 1. Oxidoreductases > 1.2  Acting on the aldehyde or oxo group of donors > 1.2.99  With unknown physiological acceptors > 1.2.99.8  glyceraldehyde dehydrogenase (FAD-containing)

Cross-references
- COG: COG2080
- GO: 0043795

References
- Kardinahl S et al. The strict molybdate-dependence of glucose-degradation by the thermoacidophile Sulfolobus acidocaldarius reveals the first crenarchaeotic molybdenum containing enzyme--an aldehyde oxidoreductase. Eur J Biochem 260:540-8 (1999) doi:10.1046/j.1432-1327.1999.00201.x
